Organism: Nitrobacter hamburgensis (strain DSM 10229 / NCIMB 13809 / X14)

Sub-pathway: dUMP from dCTP (dUTP route)
Step 2 of 2: Deoxyuridine 5'-triphosphate nucleotidohydrolase, gene dut (Nham_0052), UniProt Q1QS44, EC 3.6.1.23
  dUTP + H2O = dUMP + diphosphate + H(+) [RHEA:10248]
  Cofactors: Mg(2+)
  Evidence for the pathway: by sequence model

Pathway: dUMP biosynthesis (pyrimidine metabolism) in Nitrobacter hamburgensis (strain DSM 10229 / NCIMB 13809 / X14).
